PD-1:PD-L1 mechanisms between T-cells and tumor cells
PD-1 targeted Immunotherapy as first-line therapy for advanced non-small-cell lung cancer patients. Arik Bernard Schulze, et al. J Thorac Dis. 2017 Apr;9(4):E384-E386. PMC5418249, F1

PD-1:PD-L1 mechanisms between T-cells and tumor cells. (A) Loss of phosphatase and tensin homolog (PTEN) in tumor cells induces the Phosphoinositol-3-kinase (PI3K)—Akt pathway with consecutive overexpression of PD-L1 (); (B) once PD-L1 binds to PD-1, the resulting inhibition influences tumor surveillance such as Fas-mediated apoptosis (). By co-activation of PD-1 concomitant to TCR in T-cells, the phosphorylation of the SHP-2 domain results in a down-regulation of the PI3K-Akt pathway. This step alters the mTOR complex, which regulates T cellular differentiation (); (C) upon immune checkpoint inhibition, either with PD-L1-mAb (Atezolizumab) or PD-1-mAbs (Pembrolizumab and Nivolumab), T-cell differentiation is switched to CD8+ T effector (T eff) or T memory (T mem) cells, inducing apoptosis by completing the major histocompatibility complex (MHC) of the tumor cells ().

Text mining of the figure suggests these Homo sapiens genes: PTEN, APC, MTOR, ZAP70
